# 6-phosphogluconolactonase (EMB2024, UniProt Q84WW2)

Organism: Arabidopsis thaliana
EC: 3.1.1.31

## Function
6-phosphogluconolactonase is an enzyme found in the chloroplast that catalyzes a reaction in the pentose phosphate pathway whereby 6-phosphonoglucono-D-lactone is converted into 6-phospho-D-gluconate. In Arabidopsis thaliana, it is encoded by 5 genes (EMB2024, At1g13700, At3g49360, At5g24420, At5g24410)..

## Reactions catalysed
6-Phosphonoglucono-D-lactone + Water => 6-Phosphogluconic acid + Hydrogen Ion